recAX
Escherichia coli K-12 MG1655, RegulonDB 14.5

Location: 2822139-2823769, reverse strand
Promoter sequences: the transcription start is the capital letter

Genes in order:
1. recA (b2699): DNA recombination/repair protein RecA
2. recX (b2698): RecA inhibitor RecX

Transcription units:
- recA, recX, from promoter recAp (sigma70), start -50 from recA, sequence cttgtggcaacaatttctacaaaacacttgatactgtatgagcatacagtataattgcttCaacagaacatattgactatc; repressed by LexA. Strong evidence, PMID 12427742, 12547390.
- recA, from promoter recAp (sigma70), start -50 from recA, sequence cttgtggcaacaatttctacaaaacacttgatactgtatgagcatacagtataattgcttCaacagaacatattgactatc; repressed by LexA; ends at a mapped terminator. Strong evidence, PMID 10760155, 8080625, 29559967, 31964733.
